Lu 28-179
Mus musculus, Comparative Toxicogenomics Database, MeSH C109644

Lu 28-179 results in increased activity of protein:
- Casp3 (PMID 21092190)

Effects on cell and tissue processes:
- Gemcitabine promotes the reaction [Lu 28-179 results in increased apoptotic process], in Pancreas, Tumor Cells, Cultured (PMID 21092190)
- Lu 28-179 results in increased apoptotic process, in Pancreas, Tumor Cells, Cultured (PMID 21092190)
